TULP2
Organism: Homo sapiens
Identifier: O00295
Protein name: Tubby-related protein 2

Regulation collected from pathway and interaction resources:
- Binding partners, no direction known: EWSR1 [HPRD, SPIKE; PMID 16189514, 16713569]; MEOX2 [HPRD, SPIKE; PMID 16189514, 16713569]

Intercellular roles and location: ecm, intracellular, ligand, secreted